sodium sulfite
Homo sapiens, Comparative Toxicogenomics Database, MeSH C025026

Sodium sulfite results in increased export of protein:
- GPT (PMID 23973939)

Sodium sulfite results in increased expression of protein:
- RIPK1 (PMID 23973939)

Interactions in context:
- [NOS1 co-treated with sodium sulfite co-treated with 5,5-dimethyl-1-pyrroline-1-oxide] results in increased oxidation of ALB protein (PMID 20348042)
